Reaction: 7Z-octadecenoic acid [side 1] = 7Z-octadecenoic acid [side 2]
Mass and charge balanced. Transport between compartments.

The same reaction in each source database:
- BiGG: 7Z-Octadecenoic Acid [model boundary] = 7Z-Octadecenoic Acid [extracellular]
- BiGG: 7Z-Octadecenoic Acid [cytosol] = 7Z-Octadecenoic Acid [extracellular]
- VMH: 7Z-octadecenoic acid [extracellular] => 7Z-octadecenoic acid [cytosol]
- VMH: 7Z-octadecenoic acid [lysosome] => 7Z-octadecenoic acid [cytosol]

Names: EX M00115; HMR 0270

Source identifiers: BiGG EX_M00115_e, BiGG HMR_0270, VMH HMR_0270, VMH HMR_9748
MetaNetX MNXR156597
